Organism: Bacillus subtilis 168
Source: SubtiWiki

Activated targets (1):
- nhaC (BSU_09680), Na /H  antiporter

Regulon: nhaX regulon
unknown
Regulator gene: stress response protein, UspA family
Function: unknown
Locus: BSU_09690
